# IGF2
Type: protein
Organism: Homo sapiens
Identifier: P01344
Protein name: Insulin-like growth factor 2

Curated causal relations that act on it:
PAX3-FOXO1 (fusion protein) increases the expression of IGF2 by transcriptional regulation.
  Evidence (PMID 25211658; Homo sapiens): Insulin-like growth factor is required for RMS cell growth and IGF2 is expressed in an autocrine manner by the tumour cells. The IGF2 locus shows a loss of imprinting in both ERMS and ARMS tumours and expression of PAX3-FOXO1 can induce the upregulation of IGF2, thus enhancing the activation of IGF signalling pathway in ARMS

PLAG1 (Zinc finger protein PLAG1) increases the expression of IGF2 by transcriptional regulation (indirect).
  Evidence (PMID 14695992; Homo sapiens): Plag1 has been shown be a transcriptional activator of igf2

LIN28A (Protein lin-28 homolog A) increases the expression of IGF2 by translation regulation.
  Evidence (PMID 17473174; Homo sapiens): Lin-28 binds IGF-2 mRNA and participates in skeletal myogenesis by increasing translation efficiency